MNXR162818: Triacylglycerol acylhydrolase (20:5(5Z,8Z,11Z,14Z,17Z)/20:5(5Z,8Z,11Z,14Z,17Z)/16:4(6Z,9Z,12Z,15Z))

Reaction: 1,2-Diacyl-sn-glycerol(20:5(5Z,8Z,11Z,14Z,17Z)/20:5(5Z,8Z,11Z,14Z,17Z)) + (6Z,9Z,12Z,15Z)-hexadecatetraenoate (C16:4) = Triacylglycerol (20:5(5Z,8Z,11Z,14Z,17Z)/20:5(5Z,8Z,11Z,14Z,17Z)/16:4(6Z,9Z,12Z,15Z)) + H2O
Not balanced or not checked.
Compounds:
- 1,2-Diacyl-sn-glycerol(20:5(5Z,8Z,11Z,14Z,17Z)/20:5(5Z,8Z,11Z,14Z,17Z)) (MNXM1091561; biggM:12dgr205n3)
- (6Z,9Z,12Z,15Z)-hexadecatetraenoate (C16:4) (MNXM1093119; biggM:hd691215ea)
- Triacylglycerol (20:5(5Z,8Z,11Z,14Z,17Z)/20:5(5Z,8Z,11Z,14Z,17Z)/16:4(6Z,9Z,12Z,15Z)) (MNXM1094228; biggM:tag205n3205n3164n1)
- H2O (WATER; mnx:WATER), H2O, charge 0, SMILES [H]O[H]

The same reaction in each source database:
- BiGG TAGAH_EPA_EPA_HDTTE_c (Triacylglycerol acylhydrolase (20:5(5Z,8Z,11Z,14Z,17Z)/20:5(5Z,8Z,11Z,14Z,17Z)/16:4(6Z,9Z,12Z,15Z))): H+ + 1,2-Diacyl-sn-glycerol(20:5(5Z,8Z,11Z,14Z,17Z)/20:5(5Z,8Z,11Z,14Z,17Z)) + (6Z,9Z,12Z,15Z)-hexadecatetraenoate (C16:4) = H2O H2O + Triacylglycerol (20:5(5Z,8Z,11Z,14Z,17Z)/20:5(5Z,8Z,11Z,14Z,17Z)/16:4(6Z,9Z,12Z,15Z))
